TrpR regulon
Shewanella sediminis HAW-EB3, RegPrecise 3

Biological process: Aromatic amino acid metabolism
Effector: Tryptophan
Regulator family: TrpR
Regulator locus tag: Ssed_1172
Regulog: TrpR - Shewanellaceae
Regulator type: Transcription factor
Regulation mode: repressor
Size: 3 genes in 2 operons
Method: comparative genomics reconstruction; positions are relative to the first gene's start codon

Regulated operons:
Operon trpR
  Site: TGTAATGCTATACCAGTACG at -31 (score 6.1)
  trpR (Ssed_1172): Trp operon repressor
Operon aroF-tyrA
  Site: TGTAATGGTGTAGCAGTACG at -96 (score 6.6)
  aroF (Ssed_1163): 2-keto-3-deoxy-D-arabino-heptulosonate-7-phosphate synthase (EC 2.5.1.54)
  tyrA (Ssed_1164): Chorismate mutase I (EC 5.4.99.5) / Cyclohexadienyl dehydrogenase (EC 1.3.1.12)(EC 1.3.1.43)
